A drug

## Properties
  Formula: C16H15F2N3O4S
  Exact mass: 383.0751
  Mol weight: 383.37

## Efficacy
  Anti-ulcerative, Proton pump inhibitor

## Targets
  ATP4

## Pathways of the targets
  Collecting duct acid secretion (hsa04966)
  Gastric acid secretion (hsa04971)

## Metabolism
  Enzyme: CYP2C19; CYP3A4

## Class
  Gastrointestinal agent
  DG01975  Agents for peptic ulcer
  DG01646  Proton pump inhibitor (PPI)
  Metabolizing enzyme substrate
  DG01639  CYP2C19 substrate
  DG01633  CYP3A/CYP3A4 substrate
  DG02913  CYP3A4 substrate

The drug described above: Pantoprazole (USAN/INN)
KEGG drug D05353

## Classification
  Anatomical Therapeutic Chemical (ATC) classification > A ALIMENTARY TRACT AND METABOLISM > A02 DRUGS FOR ACID RELATED DISORDERS > A02B DRUGS FOR PEPTIC ULCER AND GASTRO-OESOPHAGEAL REFLUX DISEASE (GORD) > A02BC Proton pump inhibitors > A02BC02 Pantoprazole
  Drug groups > Gastrointestinal agent > DG01975  Agents for peptic ulcer > DG01646  Proton pump inhibitor (PPI) > DG00021  Pantoprazole
  Drug groups > Metabolizing enzyme substrate > DG01639  CYP2C19 substrate > DG00021  Pantoprazole
  Drug groups > Metabolizing enzyme substrate > DG01633  CYP3A/CYP3A4 substrate > DG02913  CYP3A4 substrate > DG00021  Pantoprazole
  Target-based classification of drugs > Enzymes > Hydrolases (EC3) > ATPase > ATP4
  Drug metabolizing enzymes and transporters [br08309.html] > Drug metabolizing enzymes

## Comment
  Benzimidazole derivative
  Same as: C11806
  ATC code: A02BC02
  Chemical structure group: DG00021
  Product (DG00021): D02593<US>

## Cross-references
  CAS: 102625-70-7
  PubChem: 17398288
  ChEBI: 7915
  LigandBox: D05353
  J-GLOBAL: J324.079G
